# Neuronal AP-3 Adaptor complex, sigma3a variant
Organism: Mus musculus
Complex Portal accession: CPX-5147
Also called: AP-3 complex; beta3B-AP-3 complex; AP-3 complex, sigma3a variant; Adaptor protein complex 3; beta3B-AP-3 complex, sigma3a variant; Brain-specific AP-3 complex
Assembly: Heterotetramer

Adaptor complex that links clathrin to the membrane surface of synaptic endosomal vesicles and is required for their sorting, vesiculation and recycling.

Properties: Member of the adaptor protein (AP) complex family, which includes AP-1, AP-2, AP-3, AP-4 and AP-5 complex. All AP complexes are made of four different types of adaptin chains: one small sigma chain; one medium mu chain; and two large chains, a beta and gamma in AP-1, alpha in AP-2, delta in AP-3, epsilon in AP-4 and zeta in AP-5. AP complexes also share similar structure, constituted of an 90 × 70 × 70 A globular core or head flanked by two approximately 30 A globular appendages or ears. The stalk or hinge that joins the head to the ears is thought to be flexible because the disposition of the ears with respect to the head can vary.

Gene Ontology: clathrin-coated vesicle cargo loading, AP-3-mediated (GO:0035654); AP-3 adaptor complex (GO:0030123); clathrin binding (GO:0030276); early endosome (GO:0005769); cargo adaptor activity (GO:0140312); synaptic vesicle coating (GO:0016183); synaptic vesicle recycling (GO:0036465)

Components:
- Ap3d1 (AP-3 complex subunit delta-1, UniProt O54774), 1 copy
- Ap3m2 (AP-3 complex subunit mu-2, UniProt Q8R2R9), 1 copy
- Ap3s1 (AP-3 complex subunit sigma-1, UniProt Q9DCR2), 1 copy
- Ap3b2 (AP-3 complex subunit beta-2, UniProt Q9JME5), 1 copy

Evidence: biological system reconstruction evidence based on inference from background scientific knowledge used in manual assertion (ECO:0005547)
References: PMID 19497727, PMID 23247405, PMID 10611976, PMID 15537701